Pathway figure: Regulatory network elicited by nuclear translocation of syndecan-1 leading to inhibition of proliferation and survival
Paper: Molecular targets and signaling pathways regulated by nuclear translocation of syndecan-1. Tünde Szatmári, et al. BMC Cell Biol. 2017;18:34. PMC5721467, F9
Possible Homo sapiens genes, matched automatically to the figure's text: PAX3, SP1, DOCK8

Caption: Regulatory network elicited by nuclear translocation of syndecan-1 leading to inhibition of proliferation and survival. Data are based on differentially expressed genes obtained by microarray and transcription factor array on fibrosarcoma cells with preserved and impaired nuclear translocation of syndecan-1. Nuclear syndecan-1 activates several transcription factors (ovals) and induces immediate early genes. Transcription factors activate (arrows) or inhibit (bars) their targets, and in addition, they trigger the TGF-β pathway (rectangle). In turn, TGF-β can also induce EGR-1 and other transcription factors, which can provide a feedback loop. The arrows in blue represent the current knowledge about the role of target genes in governing different processes. The functional outcome of nuclear syndecan-1 signaling is the measured inhibition of proliferation and cell survival
